Organism: Clavibacter michiganensis subsp. michiganensis (strain NCPPB 382)

Member: Peroxynitrite isomerase, gene CMM_2499, UniProt A5CTZ4, EC 5.99.-.-
  peroxynitrite => nitrate [RHEA:63116]
  Cofactors: heme b
  Evidence for the pathway: by sequence model

Pathway: Nitrogen metabolism in Clavibacter michiganensis subsp. michiganensis (strain NCPPB 382).
